Pathway: 3-deoxy-D-manno-octulosonate biosynthesis
Organism: Caulobacter vibrioides (strain NA1000 / CB15N) (Caulobacter crescentus)

Class: Carbohydrate biosynthesis

Sub-pathway: 3-deoxy-D-manno-octulosonate from D-ribulose 5-phosphate
Step 2 of 3: 2-dehydro-3-deoxyphosphooctonate aldolase, gene kdsA (CCNA_01496), UniProt B8H5A9, EC 2.5.1.55
  D-arabinose 5-phosphate + phosphoenolpyruvate + H2O = 3-deoxy-alpha-D-manno-2-octulosonate-8-phosphate + phosphate [RHEA:14053]
  Location: Cytoplasm
  Evidence for the pathway: by sequence model
